A KEGG ortholog group

[Reactions catalysed]
Geranylgeranyl diphosphate <=> ent-Copalyl diphosphate (R02068)
ent-Copalyl diphosphate <=> ent-Kaurene + Diphosphate (R05092)

[Pathways]
Diterpenoid biosynthesis (map00904)
Metabolic pathways (map01100)
Biosynthesis of secondary metabolites (map01110)

[Modules]
Gibberellin A1 biosynthesis, GGPP => GA1 (M00929)

[Functional classification]
Enzymes > 4. Lyases > 4.2  Carbon-oxygen lyases > 4.2.3  Acting on phosphates > 4.2.3.19  ent-kaurene synthase
Enzymes > 5. Isomerases > 5.5  Intramolecular lyases > 5.5.1  Intramolecular lyases (only sub-subclass identified to date) > 5.5.1.13  ent-copalyl diphosphate synthase

The ortholog described above: ent-copalyl diphosphate/ent-kaurene synthase
KEGG ortholog K20657
Symbol: CPS-KS
EC: 5.5.1.13, 4.2.3.19

[Cross-references]
GO: 0009905 0009899

[References]
Kawaide H et al. Ent-kaurene synthase from the fungus Phaeosphaeria sp. L487. cDNA isolation, characterization, and bacterial expression of a bifunctional diterpene cyclase in fungal gibberellin biosynthesis. J Biol Chem 272:21706-12 (1997) PMID:9268298
